Curated chemical-gene interactions, Comparative Toxicogenomics Database
Organism: Chilo suppressalis

Interactions in context:
- the compound binds to and results in increased activity of TYRR protein (PMID 23129510)
- [the compound results in increased activity of TYRR protein] inhibits the reaction [Colforsin results in increased abundance of Cyclic AMP] (PMID 23129510)

Compound: Clonidine (MeSH D003000)
